Automatic matches of the figure's words to Mus musculus gene names (unchecked): Hc, oh, Hp, Cp

Caption: Uptake and export of iron from endothelial Cells of the blood–brain barrier are likely increased in alcohol use disorder, leading to brain iron dyshomeostasis. Alcohol misuse leads to systemic iron overload and to increased expression of α-synuclein. Recent evidence places apo- and holo-transferrin and Tim1 as central players in regulated iron loading at the blood–brain barrier (BBB). Ferritin is the primary storage form of iron in endothelial cells, and ferroportin is the main export pathway of iron across endothelial cells. (1) Alcohol reduces expression of the hormone hepcidin, leading to increases in the iron transport proteins DMT-1 and ferroportin, causing the build-up of the labile iron pool (LIP) Fe (II) and increased brain iron accumulation. (2) The mRNA of α-Syn has a uniquely configured iron responsive element (IRE) which binds to the translational repressor, iron regulatory protein 1 (IRP-1). Iron binding to the IRP removes it from the IRE, allowing the translation of α-Syn mRNA to proceed. (3) This leads to increases in α-Syn protein expression and increased functional α-Syn with intact ferriductase activity, leading to further increases in the LIP. (4) The resulting increase in α-Syn expression may lead to α-Syn aggregation and, in the absence of increased ferritin (FtH) for iron storage, increased oxidative stress and cell death.
Paper: Alpha-Synuclein in Alcohol Use Disorder, Connections with Parkinson’s Disease and Potential Therapeutic Role of 5’ Untranslated Region-Directed Small Molecules. Catherine M. Cahill, et al. Biomolecules. 2020 Oct;10(10):1465. PMC7589448, F2
Pathway figure: Uptake and export of iron from endothelial Cells of the blood–brain barrier are likely increased in alcohol use disorder, leading to brain iron dyshomeostasis
